Pathway figure: TLR4 intracellular signaling pathways
Paper: The Role of Toll-Like Receptor 4 in Infectious and Noninfectious Inflammation. Monica Molteni, et al. Mediators Inflamm. 2016;2016:6978936. PMC4887650, F1
Automatic matches of the figure's words to Homo sapiens gene names (unchecked): TLR4, MAL, MYD88, IRAK4, IRAK2, TRAF6, TRAF3, TAB2, TAB3, MKKS, IRF3

Caption: TLR4 intracellular signaling pathways. TLR signaling is triggered by ligand-induced dimerization of the receptors. TIR domains of TLR4 recruit TIR domain-containing adaptor proteins MyD88 and MAL (MyD88-dependent pathway) or TRIF and TRAM (MyD88-independent pathway). MyD88-dependent pathway involves the recruitment and the activation of IRAKs (IRAK1, IRAK2, and IRAK4) and TRAF6 that induce TAK1 activation. TAK1, in turn, leads to MAP kinase kinase- (MKK-) mediated activation of MAPKs (p38, JNK, and ERK1/2) and activation of IKK complex. MAPKs and IKK complex induce activation and translocation in the nucleus of transcription factors such as NF-κB and AP-1. MyD88-independent pathway involves TRIF and TRAM adaptor proteins and, via TRAF3, the recruitment of TBK1/IKKε, followed by the activation and translocation in the nucleus of the transcription factor IRF3. MyD88-dependent pathway induces production of proinflammatory cytokines, and MyD88-independent pathway induces the production of type I interferons.
